Relations of Homo sapiens L-proline in Recon X, through Pathway Commons
Pathway Commons derived these pairs by rule from the database's reactions. Any PMIDs belong to those reactions, and may not test the pair.

L-proline is produced from 1-pyrroline-5-carboxylate [PMID 11458019, 18506409]; Apotransferrin [PMID 17466261]; Gly-Pro [PMID 2317925, 14580160, 18340504]; L-Prolinylglycine [PMID 15552267]; Prothrombin [PMID 17466261]; apo-[acyl-carrier protein] [PMID 17466261]; coenzyme Q10 [PMID 18506409].
L-proline is used to produce 1-pyrroline-5-carboxylate [PMID 10192398, 11458019, 18506409]; Apotransferrin [PMID 911815, 10049700, 10574970, 11389679, 11557028, 11564694 and 4 more]; Gly-Pro [PMID 2317925, 14580160, 18340504]; L-Prolinylglycine [PMID 15552267]; Prothrombin [PMID 911815, 10049700, 10574970, 11389679, 11557028, 11564694 and 4 more]; adenosine 5'-monophosphate [PMID 911815, 1874447, 1998498, 2176490, 2785919, 3170595 and 23 more]; apo-[acyl-carrier protein] [PMID 911815, 10049700, 10574970, 11389679, 11557028, 11564694 and 4 more]; coenzyme Q10 [PMID 18506409]; succinate(2-) [PMID 2543975, 3034602, 12714038]; thioredoxin dithiol [PMID 1874447, 1998498, 2176490, 2785919, 3170595, 10591208 and 8 more]; trans-4-hydroxy-L-proline [PMID 2543975, 3034602, 12714038].
L-proline reacts with 2-oxoglutarate(2-) [PMID 2543975, 3034602, 12714038]; FAD [PMID 10192398]; L-alanine [PMID 911815, 1874447, 1998498, 2176490, 2785919, 3170595 and 23 more]; L-argininium(1+) [PMID 911815, 8602861, 8661012, 10049700, 10395894, 10574970 and 15 more]; L-asparagine [PMID 911815, 1874447, 1998498, 2176490, 2785919, 3170595 and 23 more]; L-aspartate(1-) [PMID 911815, 1874447, 1998498, 2176490, 2785919, 3170595 and 23 more]; L-cysteine [PMID 911815, 1874447, 1998498, 2176490, 2785919, 3170595 and 23 more]; L-glutamate(1-) [PMID 911815, 1874447, 1998498, 2176490, 2785919, 3170595 and 23 more]; L-glutamine [PMID 911815, 1874447, 1998498, 2176490, 2785919, 3170595 and 23 more]; L-histidine [PMID 911815, 1874447, 1998498, 2176490, 2785919, 3170595 and 23 more]; L-isoleucine [PMID 911815, 1874447, 1998498, 2176490, 2785919, 3170595 and 23 more]; L-leucine [PMID 911815, 1874447, 1998498, 2176490, 2785919, 3170595 and 23 more]; L-lysinium(1+) [PMID 911815, 1874447, 1998498, 2176490, 2785919, 3170595 and 23 more]; L-methionine [PMID 911815, 1874447, 1998498, 2176490, 2785919, 3170595 and 23 more]; L-phenylalanine [PMID 911815, 1874447, 1998498, 2176490, 2785919, 3170595 and 23 more]; L-serine [PMID 911815, 1874447, 1998498, 2176490, 2785919, 3170595 and 23 more]; L-threonine [PMID 911815, 1874447, 1998498, 2176490, 2785919, 3170595 and 23 more]; L-tryptophan [PMID 911815, 1874447, 1998498, 2176490, 2785919, 3170595 and 23 more]; L-tyrosine [PMID 911815, 1874447, 1998498, 2176490, 2785919, 3170595 and 23 more]; L-valine [PMID 911815, 1874447, 1998498, 2176490, 2785919, 3170595 and 23 more]; glycine [PMID 911815, 1874447, 1998498, 2176490, 2317925, 2785919 and 27 more]; ubiquinol-10 [PMID 18506409].